Alpha-Conotoxin TxIB Improved Behavioral Abnormality and Changed Gene Expression in Zebrafish (Danio rerio) Induced by Alcohol Withdrawal
α-Conotoxin TxIB Improved Behavioral Abnormality and Changed Gene Expression in Zebrafish (Danio rerio) Induced by Alcohol Withdrawal. Kailin Mao, et al. Front Pharmacol. 2022;13:802917. PMC8844014, F8

KEGG map of the calcium signaling pathway. The red and green boxes indicate the up-regulated and down-regulated proteins through TxIB administration.

Automatic matches of the figure's words to Homo sapiens gene names (unchecked): BCR, PI3, HRC, PLN, MCU, TNC
